Corn oil (JP18/NF)
KEGG drug D03590

Properties:
- Source: Zea mays

Efficacy:
- Pharmaceutic aid (solvent)

Classification:
- Crude drugs > Monocot plants > Poaceae (grass family)
- Drugs listed in the Japanese Pharmacopoeia > Crude drugs

Comment:
- Zea mays (Gramineae) germ oil

Cross-references:
- CAS: 8001-30-7
- PubChem: 17397702
- ChEBI: 195250
